L-methionine biosynthesis via de novo pathway in Cereibacter sphaeroides (strain ATCC 17025 / ATH 2.4.3) (Rhodobacter sphaeroides)

Class: Amino-acid biosynthesis

Sub-pathway: O-acetyl-L-homoserine from L-homoserine
Step 1 of 1: Homoserine O-acetyltransferase, gene metAA (Rsph17025_2166), UniProt A4WUJ2, EC 2.3.1.31
  L-homoserine + acetyl-CoA = O-acetyl-L-homoserine + CoA [RHEA:13701]
  Location: Cytoplasm
  Function: Transfers an acetyl group from acetyl-CoA to L-homoserine, forming acetyl-L-homoserine.
  Evidence for the pathway: by sequence model
